plexin B
KEGG ortholog K06821
Symbol: PLXNB

## Pathways
* Axon guidance (map04360)

## Genes in model organisms
* Homo sapiens (human): PLXNB2, PLXNB1, PLXNB3
* Mus musculus (house mouse): Plxnb2, Plxnb3, Plxnb1
* Drosophila melanogaster (fruit fly): PlexB
* Rattus norvegicus (rat): Plxnb2, Plxnb1, Plxnb3
* Danio rerio (zebrafish): plxnb2b, plxnb1a, plxnb2a.1, plxnb3, plxnb1b

## References
* Tamagnone L et al. Plexins are a large family of receptors for transmembrane, secreted, and GPI-anchored semaphorins in vertebrates. Cell 99:71-80 (1999) doi:10.1016/S0092-8674(00)80063-X
